Phosphatidylcholine biosynthesis in Candida albicans (strain SC5314 / ATCC MYA-2876) (Yeast)

Class: Phospholipid metabolism

Member: Phosphatidylethanolamine N-methyltransferase, gene CHO2 (CAALFM_CR02540WA), UniProt Q59LV5, EC 2.1.1.17
  a 1,2-diacyl-sn-glycero-3-phosphoethanolamine + S-adenosyl-L-methionine = a 1,2-diacyl-sn-glycero-3-phospho-N-methylethanolamine + S-adenosyl-L-homocysteine + H(+) [RHEA:11164]
  Location: Endoplasmic reticulum membrane; Multi-pass membrane protein
  Evidence for the pathway: by sequence model
